One subsystem of OptFlux repository model iVS941, a genome-scale metabolic model of Methanosarcina acetivorans C2A: 3 reactions and 7 genes.
The model file names no subsystems; reactions are grouped by the subsystem or pathway that their identifiers have in BiGG, VMH, KEGG or MetaCyc, so a group may be only a fragment of its pathway.

reaction | equation | compartment | EC | gene rule | PMID
S Adenosyl L methionine carboxy lyase | S Adenosyl L methionine ⇌ S Adenosylmethioninamine + CO2 | cytosol | - | MA_RS19520 [MA3746] | -
L Serine glyoxylate aminotransferase | L Serine + Acetyl CoA ⇌ O Acetyl L serine + Coenzyme A | cytosol | - | MA_RS05385 [MA1032] or MA_RS14330 [MA2737] or MA3442 | -
O4 succinyl L homoserine hydrogen sulfide | O Succinyl L homoserine + Sulfide ⇌ L Homocysteine + Succinate | cytosol | - | pscS [MA0722] or MA_RS04125 [MA0790] or MA_RS04995 [MA0961] | -

Subsystem: Cysteine and methionine metabolism